N-Carbamoylputrescine (cpd00341) in ModelSEED biochemistry

formula C5H14N3O, charge 1, mass 132.0; SMILES NC(=O)NCCCC[NH3+]; InChIKey YANFYYGANIYHGI-UHFFFAOYSA-O

Synonyms: (4-azaniumylbutyl)urea; 4-(carbamoylamino)butan-1-aminium; N-carbamoylputrescinium cation

KEGG C00436; MetaCyc CPD-597; ChEBI 58318; BiGG Ncbmpts

Formed in:
- Putrescine + Carbamoylphosphate <=> Phosphate + H+ + N-Carbamoylputrescine (rxn01020, EC 2.1.3.6)
- H2O + Agmatine => NH3 + N-Carbamoylputrescine (rxn01029, EC 3.5.3.12)
Consumed in:
- H2O + 2 H+ + N-Carbamoylputrescine => CO2 + NH3 + Putrescine (rxn00853, EC 3.5.1.53)
- N-Carbamoylputrescine => CO2 + NH3 + Putrescine (rxn30736)